MNXR162541: Ring 1 2 epoxyphenylacetyl CoA thioesterase

Reaction: Ring 1 2 epoxyphenylacetate (MNXM1094094) + CoA (MNXM727276) = 2-(1,2-epoxy-1,2-dihydrophenyl)acetyl-CoA (MNXM2919) + H2O (WATER)
Not balanced or not checked.

The same reaction in each source database:
- BiGG REPHACCOAT (Ring 1 2 epoxyphenylacetyl CoA thioesterase): Coenzyme A + Ring 1 2 epoxyphenylacetate = H2O H2O + Ring 1,2-epoxyphenylacetyl-CoA
